Reaction: phosphatidylethanolamine (MNXM115) + H2O (WATER) = phosphoethanolamine (MNXM187) + H(+) (MNXM1) + 1,2-Diacyl-sn-glycerol (MNXM738572)
Mass and charge balanced.

The same reaction in each source database:
- ModelSEED: H2O + Phosphatidylethanolamine = H+ + Phosphoethanolamine + 1,2-Diacyl-sn-glycerol

Names: Phosphatidylethanolamine ethanolaminephosphohydrolase

Source identifiers: ModelSEED rxn39319
MetaNetX MNXR182891
